FAE therapy modifies the metabolic-epigenetic interplay in multiple sclerosis to reduce pathogenic CCR6+ CD4 and CD8 T cells
Fumarates target the metabolic-epigenetic interplay of brain-homing T cells in multiple sclerosis. Achilles Ntranos, et al. Brain. 2019 Mar;142(3):647-661. PMC6821213, Figure 8

FAE therapy modifies the metabolic-epigenetic interplay in multiple sclerosis to reduce pathogenic CCR6+ CD4 and CD8 T cells. (A) CD4 T cells from treatment naïve patients with multiple sclerosis exhibit low DNA methylation levels at the MIR-21 locus and high expression of CCR6. CD8 T cells from treatment naïve multiple sclerosis patients also exhibit high levels of CCR6. (B) FAE therapy epigenetically modulates the MIR-21 locus in CD4 and CD8 T cells, which results in hypermethylation and downregulation of miR-21 expression in FAE-treated Th17 and Tc17 cells. This in turn allows for the upregulation of SMAD7 in both CD4 and CD8 T cells, a miR-21-5p and miR-21-3p target with inhibitory feedback on the TGF-b signalling pathway. Finally, FAEs reduce CCR6 expression and lower this potentially pathogenic brain-homing CCR6+ CD4 and CD8 T cell population in FAE-treated multiple sclerosis patients.

Possible Homo sapiens genes, matched automatically to the figure's text: MIR21, SMAD7, CCR6
